DST1 (SGD:S000003011)
Organism: Saccharomyces cerevisiae S288C
Type: Gene Ontology causal activity model

Annotated activities:
- DST1 has RNA polymerase II complex binding; input RPO21 [physical interaction: PMID 8876173]
- DST1 has RNA polymerase II transcription regulatory region sequence-specific DNA binding [direct assay: PMID 15767671]
- DST1 acts in positive regulation of RNA polymerase II transcription preinitiation complex assembly [direct assay: PMID 17913884]
- DST1 acts in transcription initiation at RNA polymerase II promoter [genetic interaction: PMID 17901206]
- DST1 acts in transcription elongation by RNA polymerase II [direct assay: PMID 7020755]
- DST1 acts in regulation of mRNA 3'-end processing [mutant phenotype: PMID 15531585]
- DST1 acts in transcription by RNA polymerase III [direct assay: PMID 18628399]
- DST1 acts in transcription elongation by RNA polymerase I [direct assay: PMID 7002153]
- DST1 acts in tRNA transcription by RNA polymerase III [mutant phenotype: PMID 18628399]
- DST1 acts in maintenance of transcriptional fidelity during transcription elongation by RNA polymerase II [genetic interaction: PMID 17535246]
- DST1 acts in transcription antitermination [direct assay: PMID 8636112]
- DST1 acts in positive regulation of transcription elongation by RNA polymerase II [direct assay: PMID 8876173]
- DST1 has transcription coactivator activity [mutant phenotype: PMID 15767671]
- DST1 has zinc ion binding [automatically integrated combinatorial: PMID 30358795]
Other statements:
- DST1 (located in nucleus) [direct assay: PMID 9334234]